Regulon: Rex regulon
Organism: Rhodococcus sp. RHA1
Source: RegPrecise 3
Regulator type: Transcription factor
Regulation mode: repressor
Size: 35 genes in 8 operons
Method: comparative genomics reconstruction; positions are relative to the first gene's start codon
Biological process: Energy metabolism
Effector: NADH
Regulator family: Rex
Regulator locus tag: RHA1_ro02054
Regulog: Rex - Nocardiaceae

Regulated operons:
Operon fadD-gpm
  Site: TTGTGACTGTTGTCACAG at -95 (score 5.2)
  fadD (RHA1_ro02071): Long-chain-fatty-acid--CoA ligase (EC: 6.2.1.3 )
  gpm (RHA1_ro02070): Phosphoglycerate mutase (EC 5.4.2.1)
Operon dhaS-adhB
  Site: TTGTGACAGCCATCACAA at -40 (score 5.4)
  dhaS (RHA1_ro02831): Acetaldehyde dehydrogenase (EC 1.2.1.10)
  adhB (RHA1_ro02832): Alcohol dehydrogenase (EC 1.1.1.1), Zn-dependent
Operon choD
  Site: TTGTGGCAGCTGTCACAA at -71 (score 5.9)
  choD (RHA1_ro06201): Cholesterol oxidase (EC 1.1.3.6)
Operon coxM-coxS-coxL-coxF-coxD-coxG-coxE
  Site: TTGTGAGGTAGGTCACAA at -17 (score 4.4)
  coxM (RHA1_ro05230): Carbon monoxide dehydrogenase medium chain (EC 1.2.99.2)
  coxS (RHA1_ro05231): Carbon monoxide dehydrogenase small chain (EC 1.2.99.2)
  coxL (RHA1_ro05232): Carbon monoxide dehydrogenase form I, large chain( EC:1.2.99.2 )
  coxF (RHA1_ro05233): Carbon monoxide dehydrogenase F protein
  coxD (RHA1_ro05234): Carbon monoxide dehydrogenase D protein
  coxG (RHA1_ro05235): Carbon monoxide dehydrogenase G protein
  coxE (RHA1_ro05236): Carbon monoxide dehydrogenase E protein
Operon nuoA-nuoB-nuoC-nuoD-nuoE-nuoF-nuoG-nuoH-nuoI-nuoJ-nuoK-nuoL-nuoM-nuoN
  Site: CTGTGGCATAACTCACAA at -88 (score 3.9)
  nuoA (RHA1_ro05909): NADH ubiquinone oxidoreductase chain A (EC 1.6.5.3)
  nuoB (RHA1_ro05910): NADH-ubiquinone oxidoreductase chain B (EC 1.6.5.3)
  nuoC (RHA1_ro05911): NADH-ubiquinone oxidoreductase chain C (EC 1.6.5.3)
  nuoD (RHA1_ro05912): NADH-ubiquinone oxidoreductase chain D (EC 1.6.5.3)
  nuoE (RHA1_ro05913): NADH-ubiquinone oxidoreductase chain E (EC 1.6.5.3)
  nuoF (RHA1_ro05914): NADH-ubiquinone oxidoreductase chain F (EC 1.6.5.3)
  nuoG (RHA1_ro05915): NADH-ubiquinone oxidoreductase chain G (EC 1.6.5.3)
  nuoH (RHA1_ro05916): NADH-ubiquinone oxidoreductase chain H (EC 1.6.5.3)
  nuoI (RHA1_ro05917): NADH-quinone oxidoreductase chain I
  nuoJ (RHA1_ro05918): NADH-ubiquinone oxidoreductase chain J (EC 1.6.5.3)
  nuoK (RHA1_ro05919): NADH-ubiquinone oxidoreductase chain K (EC 1.6.5.3)
  nuoL (RHA1_ro05920): NADH-ubiquinone oxidoreductase chain L (EC 1.6.5.3)
  nuoM (RHA1_ro05921): NADH-ubiquinone oxidoreductase chain M (EC 1.6.5.3)
  nuoN (RHA1_ro05922): NADH-ubiquinone oxidoreductase chain N (EC 1.6.5.3)
Operon pntAa-pntAb-pntB
  Site: CTGTGACCGGGTTCACAA at -215 (score 4.9)
  pntAa (RHA1_ro01583): NAD(P) transhydrogenase alpha subunit (EC 1.6.1.2)
  pntAb (RHA1_ro01582): NAD(P) transhydrogenase alpha subunit (EC 1.6.1.2)
  pntB (RHA1_ro01581): NAD(P) transhydrogenase subunit beta (EC 1.6.1.2)
Operon whiB
  Site: TCGTGAAAGCATTCACAA at -103 (score 6.3)
  whiB (RHA1_ro06345): WhiB-family transcriptional regulator involved in differentiation and sporulation
Operon rex-hemA-hemC-hemD-hemB
  Site: TTGTGCATGGGTTCACAA at 22 (score 5.8)
  rex (RHA1_ro02054): Redox-sensitive transcriptional regulator Rex
  hemA (RHA1_ro02053): Glutamyl-tRNA reductase (EC 1.2.1.70)
  hemC (RHA1_ro02052): Porphobilinogen deaminase (EC 2.5.1.61)
  hemD (RHA1_ro02051): Uroporphyrinogen-III methyltransferase (EC 2.1.1.107) / Uroporphyrinogen-III synthase (EC 4.2.1.75)
  hemB (RHA1_ro02050): Porphobilinogen synthase (EC 4.2.1.24)
